MNXR206194: reaction in the MetaNetX namespace

Reaction: PC(18:1(9Z)e/2:0) [side 1] + H(+) [side 2] + ADP [side 2] + phosphate [side 2] = PC(18:1(9Z)e/2:0) [side 2] + ATP [side 2] + H2O [side 2]
Mass and charge balanced. Transport between compartments.
Compounds:
- PC(18:1(9Z)e/2:0) (MNXM1370805; chebi:177262), C28H56NO7P, charge 0, SMILES CCCCCCCC/C=C\CCCCCCCCOC[C@H](COP(=O)([O-])OCC[N+](C)(C)C)OC(C)=O
- H(+) (MNXM1; mnx:PROTON), H, charge 1, SMILES [H+]
- ADP (MNXM40333; chebi:456216), C10H12N5O10P2, charge -3, SMILES NC1=NC=NC2=C1N=CN2[C@@H]1O[C@H](COP(=O)([O-])OP(=O)([O-])[O-])[C@@H](O)[C@H]1O
- phosphate (MNXM9; chebi:43474), HO4P, charge -2, SMILES [H]OP(=O)([O-])[O-]
- ATP (MNXM3; chebi:30616), C10H12N5O13P3, charge -4, SMILES NC1=NC=NC2=C1N=CN2[C@@H]1O[C@H](COP(=O)([O-])OP(=O)([O-])OP(=O)([O-])[O-])[C@@H](O)[C@H]1O
- H2O (WATER; mnx:WATER), H2O, charge 0, SMILES [H]O[H]

The same reaction in each source database:
- VMH PAFABCt: Water [cytosol] + ATP [cytosol] + 1-alkyl 2-acteylglycerol 3-phosphocholine [cytosol] => h [cytosol] + ADP [cytosol] + hydrogenphosphate [cytosol] + 1-alkyl 2-acteylglycerol 3-phosphocholine [extracellular]
